Dinoprostone (part 2 of 4)
Homo sapiens, Comparative Toxicogenomics Database, MeSH D015232

- Celecoxib promotes the reaction [nitroaspirin inhibits the reaction [[lipopolysaccharide, Escherichia coli O111 B4 co-treated with IL1B protein] results in increased abundance of Dinoprostone]] (PMID 14762100)
- ciglitazone promotes the reaction [IL1B protein results in increased abundance of Dinoprostone] (PMID 12517972)
- cobaltiprotoporphyrin inhibits the reaction [IL1B protein results in increased abundance of Dinoprostone] (PMID 22155307)
- cobaltiprotoporphyrin inhibits the reaction [[IL1B protein results in increased expression of PTGES protein] which results in increased abundance of Dinoprostone] (PMID 19428335)
- cobaltiprotoporphyrin inhibits the reaction [IL1B protein results in increased secretion of Dinoprostone] (PMID 21954917)
- cordycepin inhibits the reaction [IL1B protein results in increased abundance of Dinoprostone] (PMID 24346509)
- Cycloheximide inhibits the reaction [Dinoprostone promotes the reaction [IL1B protein results in increased expression of PTGS2 protein]] (PMID 11112151)
- Dactinomycin inhibits the reaction [IL1B protein results in increased abundance of Dinoprostone] (PMID 12512699)
- Dactinomycin inhibits the reaction [IL1B results in increased abundance of Dinoprostone] (PMID 16492401)
- Dexamethasone inhibits the reaction [Dinoprostone promotes the reaction [IL1B protein results in increased expression of PTGS2 protein]] (PMID 11112151)
- Dexamethasone inhibits the reaction [IL1B protein results in increased abundance of Dinoprostone] (PMID 12517972, 12548226, 16354411)
- Dimethyl Sulfoxide inhibits the reaction [IL1B protein results in increased secretion of Dinoprostone] (PMID 21878375)
- Dinoprostone inhibits the reaction [Celecoxib inhibits the reaction [IL1B protein results in increased expression of NRG1 mRNA]] (PMID 16357062)
- Dinoprostone promotes the reaction [[IL1B co-treated with IL23A] results in increased expression of RORC mRNA] (PMID 19273625)
- Dinoprostone promotes the reaction [IL1B protein results in increased expression of PTGS2 mRNA] (PMID 11112151)
- Dinoprostone promotes the reaction [IL1B protein results in increased expression of PTGS2 protein] (PMID 11112151)
- Dinoprostone results in increased expression of [IL1B protein results in increased expression of PTGS2 protein] (PMID 12517972)
- Flurbiprofen inhibits the reaction [[IL1B protein results in increased expression of PTGS2 protein] which results in increased chemical synthesis of Dinoprostone] (PMID 11112151)
- Glucosamine analog inhibits the reaction [IL1B protein results in increased abundance of Dinoprostone] (PMID 15144122)
- [Glucosamine co-treated with Chondroitin Sulfates] inhibits the reaction [IL1B protein results in increased secretion of Dinoprostone] (PMID 17605605)
- Glucosamine inhibits the reaction [IL1B protein results in increased secretion of Dinoprostone] (PMID 12681956)
- Glucosamine inhibits the reaction [IL1B results in increased abundance of Dinoprostone] (PMID 18026701, 22089456)
- [IL1B protein co-treated with Oligomycins] results in increased abundance of Dinoprostone (PMID 24609059)
- IL1B protein results in increased abundance of Dinoprostone (PMID 11854442, 12512699, 12517972)
- [IL1B protein results in increased expression of and results in increased activity of PTGS2 protein] which results in increased chemical synthesis of Dinoprostone (PMID 18759268)
- [IL1B protein results in increased expression of PTGES protein] which results in increased abundance of Dinoprostone (PMID 19428335)
- [IL1B protein results in increased expression of PTGS2 mRNA] which results in increased abundance of Dinoprostone (PMID 9266823)
- [IL1B protein results in increased expression of PTGS2 protein] which results in increased abundance of Dinoprostone (PMID 11854442, 19428335, 9266823)
- [IL1B protein results in increased expression of PTGS2 protein] which results in increased chemical synthesis of Dinoprostone (PMID 11112151)
- IL1B protein results in increased secretion of Dinoprostone (PMID 12681956, 15180920, 17605605)
- IL1B results in increased abundance of Dinoprostone (PMID 16492401, 18026701, 22089456)
- IL1B results in increased chemical synthesis of Dinoprostone (PMID 16529823)
- [IL1B results in increased expression of PTGS2 protein] which results in increased chemical synthesis of Dinoprostone (PMID 16529823)
- Indomethacin inhibits the reaction [IL1B protein results in increased abundance of Dinoprostone] (PMID 12512699, 12517972)
- Indomethacin inhibits the reaction [IL1B results in increased chemical synthesis of Dinoprostone] (PMID 16529823)
- Indomethacin inhibits the reaction [[Lipopolysaccharides co-treated with IL1B protein co-treated with TNF protein] results in increased abundance of Dinoprostone] (PMID 12743569)
- L 745337 inhibits the reaction [IL1B protein results in increased abundance of Dinoprostone] (PMID 19751497)
- licochalcone A inhibits the reaction [IL1B protein results in increased abundance of Dinoprostone] (PMID 16354411)
- [lipopolysaccharide, Escherichia coli O111 B4 co-treated with IL1B protein] results in increased abundance of Dinoprostone (PMID 14762100)
- [Lipopolysaccharides co-treated with IL1B protein co-treated with TNF protein] results in increased abundance of Dinoprostone (PMID 12743569)
- N-(2-cyclohexyloxy-4-nitrophenyl)methanesulfonamide inhibits the reaction [IL1B protein results in increased abundance of Dinoprostone] (PMID 12517972, 16354411)
- Naproxen promotes the reaction [Aspirin inhibits the reaction [[lipopolysaccharide, Escherichia coli O111 B4 co-treated with IL1B protein] results in increased abundance of Dinoprostone]] (PMID 14762100)
- Naproxen promotes the reaction [nitroaspirin inhibits the reaction [[lipopolysaccharide, Escherichia coli O111 B4 co-treated with IL1B protein] results in increased abundance of Dinoprostone]] (PMID 14762100)
- nitroaspirin inhibits the reaction [[lipopolysaccharide, Escherichia coli O111 B4 co-treated with IL1B protein] results in increased abundance of Dinoprostone] (PMID 14762100)
- [[Oligomycins co-treated with IL1B protein] results in increased expression of PTGS2 protein] which results in increased chemical synthesis of Dinoprostone (PMID 22549761)
- Oligomycins promotes the reaction [IL1B protein results in increased abundance of Dinoprostone] (PMID 24609059)
- prolinedithiocarbamate inhibits the reaction [IL1B protein results in increased secretion of Dinoprostone] (PMID 22727857)
- PTGS1 protein promotes the reaction [IL1B protein results in increased abundance of Dinoprostone] (PMID 19751497)
- PTGS2 protein promotes the reaction [IL1B protein results in increased abundance of Dinoprostone] (PMID 19751497)
- pyrazolanthrone inhibits the reaction [IL1B protein results in increased secretion of Dinoprostone] (PMID 22727857)
- Quercetin inhibits the reaction [IL1B protein results in increased abundance of Dinoprostone] (PMID 22592909)
- Resveratrol inhibits the reaction [[IL1B protein co-treated with Oligomycins] results in increased abundance of Dinoprostone] (PMID 24609059)
- Resveratrol inhibits the reaction [IL1B protein results in increased abundance of Dinoprostone] (PMID 19751497)
- Resveratrol inhibits the reaction [[IL1B protein results in increased expression of and results in increased activity of PTGS2 protein] which results in increased chemical synthesis of Dinoprostone] (PMID 18759268)
- Resveratrol inhibits the reaction [IL1B protein results in increased secretion of Dinoprostone] (PMID 15180920)
- Ro 31-8220 inhibits the reaction [IL1B protein results in increased abundance of Dinoprostone] (PMID 18054255)
- rofecoxib promotes the reaction [Aspirin inhibits the reaction [[lipopolysaccharide, Escherichia coli O111 B4 co-treated with IL1B protein] results in increased abundance of Dinoprostone]] (PMID 14762100)
- rofecoxib promotes the reaction [nitroaspirin inhibits the reaction [[lipopolysaccharide, Escherichia coli O111 B4 co-treated with IL1B protein] results in increased abundance of Dinoprostone]] (PMID 14762100)
- sargachromanol G inhibits the reaction [IL1B protein results in increased secretion of Dinoprostone] (PMID 22727857)
- sauchinone inhibits the reaction [IL1B protein results in increased abundance of Dinoprostone] (PMID 29356224)
- SB 203580 inhibits the reaction [IL1B protein results in increased secretion of Dinoprostone] (PMID 22727857)
- SC 560 inhibits the reaction [IL1B protein results in increased abundance of Dinoprostone] (PMID 19751497)
- Tamoxifen promotes the reaction [Resveratrol inhibits the reaction [IL1B protein results in increased secretion of Dinoprostone]] (PMID 15180920)
- [Triclosan co-treated with Cetylpyridinium] inhibits the reaction [IL1B protein results in increased secretion of Dinoprostone] (PMID 16253096)
- Triclosan inhibits the reaction [IL1B protein results in increased secretion of Dinoprostone] (PMID 16253096)
- Dinoprostone inhibits the reaction [IL1RN protein results in decreased expression of IL6 protein] (PMID 8520508)
- IL1RN protein inhibits the reaction [Dinoprostone inhibits the reaction [Indomethacin results in decreased expression of IL6 protein]] (PMID 8520508)
- amorolfine promotes the reaction [[Poly I-C co-treated with IL4 protein] results in increased secretion of Dinoprostone] (PMID 23688403)
- butenafine promotes the reaction [[Poly I-C co-treated with IL4 protein] results in increased secretion of Dinoprostone] (PMID 23688403)
- IL4 protein results in increased secretion of Dinoprostone (PMID 23688403)
- IL4 results in decreased secretion of Dinoprostone (PMID 19767084)
- Itraconazole promotes the reaction [[Poly I-C co-treated with IL4 protein] results in increased secretion of Dinoprostone] (PMID 23688403)
- Ketoconazole promotes the reaction [[Poly I-C co-treated with IL4 protein] results in increased secretion of Dinoprostone] (PMID 23688403)
- luliconazole promotes the reaction [[Poly I-C co-treated with IL4 protein] results in increased secretion of Dinoprostone] (PMID 23688403)
- [Poly I-C co-treated with IL4 protein] results in increased secretion of Dinoprostone (PMID 23688403)
- Terbinafine promotes the reaction [[Poly I-C co-treated with IL4 protein] results in increased secretion of Dinoprostone] (PMID 23688403)
- [Dinoprostone co-treated with Theophylline] inhibits the reaction [Lipopolysaccharides results in increased secretion of IL6 protein] (PMID 20388727)
- Dinoprostone inhibits the reaction [Indomethacin results in decreased expression of IL6 protein] (PMID 8520508)
- Dinoprostone inhibits the reaction [Lipopolysaccharides results in increased secretion of IL6 protein] (PMID 15379866)
- Dinoprostone promotes the reaction [Lipopolysaccharides results in increased secretion of IL6 protein] (PMID 20388727)
- Dinoprostone results in decreased phosphorylation of and results in decreased activity of JAK3 protein (PMID 19812686)
- Gefitinib inhibits the reaction [Dinoprostone results in increased phosphorylation of MAPK1 protein] (PMID 17805209)
- Gefitinib inhibits the reaction [Dinoprostone results in increased phosphorylation of MAPK3 protein] (PMID 17805209)
- Dinoprostone inhibits the reaction [isoliquiritigenin results in decreased expression of MMP2 mRNA] (PMID 25094029)
- Dinoprostone inhibits the reaction [isoliquiritigenin results in decreased expression of MMP2 protein] (PMID 25094029)
- 15-deoxyprostaglandin J2 inhibits the reaction [Dinoprostone results in increased expression of MMP9 mRNA] (PMID 19880272)
- 15-deoxyprostaglandin J2 inhibits the reaction [Dinoprostone results in increased secretion of MMP9 protein] (PMID 19880272)
- Dinoprostone inhibits the reaction [isoliquiritigenin results in decreased expression of MMP9 mRNA] (PMID 25094029)
- Dinoprostone inhibits the reaction [isoliquiritigenin results in decreased expression of MMP9 protein] (PMID 25094029)
- Fenofibrate inhibits the reaction [Dinoprostone results in increased expression of MMP9 mRNA] (PMID 19880272)
- Fenofibrate inhibits the reaction [Dinoprostone results in increased secretion of MMP9 protein] (PMID 19880272)
- [Dinoprostone co-treated with PTGER1 protein] results in increased phosphorylation of NFKBIA protein (PMID 22188298)
- exoenzyme C3, Clostridium botulinum inhibits the reaction [[Dinoprostone co-treated with PTGER1 protein] results in increased phosphorylation of NFKBIA protein] (PMID 22188298)
- honokiol inhibits the reaction [[Lipopolysaccharides results in increased expression of NOS2 protein] which results in increased chemical synthesis of Dinoprostone] (PMID 21147091)
- [Lipopolysaccharides results in increased expression of NOS2 protein] which results in increased chemical synthesis of Dinoprostone (PMID 21147091)
- Dinoprostone inhibits the reaction [NR2F2 protein binds to STAR promoter] (PMID 19001523)
- 3-(4-methylphenylsulfonyl)-2-propenenitrile inhibits the reaction [[Dinoprostone co-treated with PTGER1 protein] results in increased expression of NR4A2 protein] (PMID 22188298)
- [Dinoprostone co-treated with PTGER1 protein] results in increased expression of NR4A2 mRNA (PMID 22188298)
- [Dinoprostone co-treated with PTGER1 protein] results in increased expression of NR4A2 protein (PMID 22188298)
- exoenzyme C3, Clostridium botulinum inhibits the reaction [[Dinoprostone co-treated with PTGER1 protein] results in increased expression of NR4A2 protein] (PMID 22188298)
- N-(2-(4-bromocinnamylamino)ethyl)-5-isoquinolinesulfonamide inhibits the reaction [[Dinoprostone co-treated with PTGER1 protein] results in increased expression of NR4A2 mRNA] (PMID 22188298)
- N-(2-(4-bromocinnamylamino)ethyl)-5-isoquinolinesulfonamide inhibits the reaction [[Dinoprostone co-treated with PTGER1 protein] results in increased expression of NR4A2 protein] (PMID 22188298)
- Dinoprostone promotes the reaction [NR5A1 protein binds to STAR promoter] (PMID 19001523)
- Dinoprostone inhibits the reaction [baohuoside I results in increased cleavage of PARP1 protein] (PMID 19289254)
- 5,5-dimethyl-3-(3-fluorophenyl)-4-(4-methylsulfonyl)phenyl-2(5H)-furanone inhibits the reaction [PDGFA results in increased abundance of Dinoprostone] (PMID 19201774)
- Celecoxib inhibits the reaction [PDGFA results in increased abundance of Dinoprostone] (PMID 19201774)
- Ibuprofen inhibits the reaction [PDGFA results in increased abundance of Dinoprostone] (PMID 19201774)
- N-(2-cyclohexyloxy-4-nitrophenyl)methanesulfonamide inhibits the reaction [PDGFA results in increased abundance of Dinoprostone] (PMID 19201774)
- PDGFA results in increased abundance of Dinoprostone (PMID 19201774)
- 2-(2-amino-3-methoxyphenyl)-4H-1-benzopyran-4-one inhibits the reaction [[lead nitrate results in increased expression of PLA2G4A mRNA] which results in increased secretion of Dinoprostone] (PMID 20850495)
- 4-((3-bromophenyl)amino)-6,7-dimethoxyquinazoline inhibits the reaction [[lead nitrate results in increased expression of PLA2G4A mRNA] which results in increased secretion of Dinoprostone] (PMID 20850495)
- Dinoprostone promotes the reaction [Arachidonic Acid results in increased expression of PLA2G4A mRNA] (PMID 15878913)
- [lead nitrate results in increased expression of PLA2G4A mRNA] which results in increased secretion of Dinoprostone (PMID 20850495)
- RTKI cpd inhibits the reaction [[lead nitrate results in increased expression of PLA2G4A mRNA] which results in increased secretion of Dinoprostone] (PMID 20850495)
- PLD1 protein promotes the reaction [cobaltous chloride results in increased abundance of Dinoprostone] (PMID 17640750)
- PLD2 protein promotes the reaction [cobaltous chloride results in increased abundance of Dinoprostone] (PMID 17640750)
- [Dinoprostone co-treated with PTGER1 protein] results in increased phosphorylation of PRKACA protein (PMID 22188298)
- Dinoprostone promotes the reaction [[Estradiol co-treated with Medroxyprogesterone Acetate] results in increased expression of PRL mRNA] (PMID 7506205)
- [PRODH results in decreased expression of PTGS2] which results in decreased abundance of Dinoprostone (PMID 18794809)
- [PSEN2 protein mutant form results in increased expression of PTGS2 protein] which results in increased abundance of Dinoprostone (PMID 16331303)
- Dinoprostone binds to and results in increased activity of PTGDR protein (PMID 27636113, 9579725)
- Dinoprostone inhibits the reaction [Prostaglandin D2 binds to PTGDR protein] (PMID 9579725)
- Dinoprostone binds to and results in increased activity of PTGER1 protein (PMID 20335389)
- [Dinoprostone binds to and results in increased activity of PTGER1 protein] which results in increased abundance of Inositol Phosphates (PMID 20335389)
- [Dinoprostone binds to and results in increased activity of PTGER1 protein] which results in increased phosphorylation of RPS6 protein (PMID 20335389)
- [Dinoprostone co-treated with PTGER1 protein] results in increased phosphorylation of RELA protein (PMID 22188298)
- N-(2-(4-bromocinnamylamino)ethyl)-5-isoquinolinesulfonamide inhibits the reaction [[Dinoprostone co-treated with PTGER1 protein] results in increased phosphorylation of RELA protein] (PMID 22188298)
- Pertussis Toxin inhibits the reaction [[Dinoprostone binds to and results in increased activity of PTGER1 protein] which results in increased phosphorylation of RPS6 protein] (PMID 20335389)
- Wortmannin inhibits the reaction [[Dinoprostone binds to and results in increased activity of PTGER1 protein] which results in increased phosphorylation of RPS6 protein] (PMID 20335389)
- cryptotanshinone inhibits the reaction [Dinoprostone results in increased expression of PTGER2 protein] (PMID 30208247)
- Dinoprostone binds to and results in increased activity of PTGER2 protein (PMID 27636113, 30102254)
- [Dinoprostone results in increased activity of PTGER2 protein] which results in increased chemical synthesis of Cyclic AMP (PMID 23526216)
- [Dinoprostone results in increased activity of PTGER2 protein] which results in increased susceptibility to nickel sulfate (PMID 23526216)
- Endocannabinoids inhibits the reaction [Dinoprostone binds to and results in increased activity of PTGER2 protein] (PMID 30102254)
- nickel sulfate promotes the reaction [[Dinoprostone results in increased activity of PTGER2 protein] which results in increased chemical synthesis of Cyclic AMP] (PMID 23526216)
- Dinoprostone binds to and results in increased activity of PTGER3 protein (PMID 30102254)
- Endocannabinoids inhibits the reaction [Dinoprostone binds to and results in increased activity of PTGER3 protein] (PMID 30102254)
- cryptotanshinone inhibits the reaction [Dinoprostone results in increased expression of PTGER4 protein] (PMID 30208247)
- [Dinoprostone results in increased activity of PTGER4 protein] which results in increased chemical synthesis of Cyclic AMP (PMID 23526216)
- [Dinoprostone results in increased activity of PTGER4 protein] which results in increased susceptibility to nickel sulfate (PMID 23526216)
- nickel sulfate promotes the reaction [[Dinoprostone results in increased activity of PTGER4 protein] which results in increased chemical synthesis of Cyclic AMP] (PMID 23526216)
- [Oxygen deficiency results in increased expression of PTGES protein] which results in increased chemical synthesis of Dinoprostone (PMID 20042640)
- PTGES results in increased abundance of Dinoprostone (PMID 17369862)
- 2-(4-chloro-6-(2,3-dimethylphenylamino)pyrimidin-2-ylthio)octanoic acid inhibits the reaction [[Lipopolysaccharides results in increased activity of PTGES2 protein] which results in increased chemical synthesis of Dinoprostone] (PMID 19934399)
- [Lipopolysaccharides results in increased activity of PTGES2 protein] which results in increased chemical synthesis of Dinoprostone (PMID 19934399)
- Indomethacin inhibits the reaction [PTGS1 protein results in increased chemical synthesis of Dinoprostone] (PMID 16354411)
- PTGS1 protein results in increased chemical synthesis of Dinoprostone (PMID 16894348)
- 1-phenyl-6,7-dihydroxy-isochroman inhibits the reaction [[Lipopolysaccharides results in increased activity of PTGS2 protein] which results in increased chemical synthesis of Dinoprostone] (PMID 21269535)
- 2-(2-amino-3-methoxyphenyl)-4H-1-benzopyran-4-one inhibits the reaction [[lead nitrate results in increased expression of PTGS2 mRNA] which results in increased secretion of Dinoprostone] (PMID 20850495)
- 2-(2-amino-3-methoxyphenyl)-4H-1-benzopyran-4-one inhibits the reaction [[methanandamide results in increased expression of PTGS2 mRNA] which results in increased chemical synthesis of Dinoprostone] (PMID 11527419)
- 2,2'-azobis(2-amidinopropane) promotes the reaction [PTGS2 protein results in increased chemical synthesis of Dinoprostone] (PMID 23712098)
- 3,4-dihydroxyphenylethanol inhibits the reaction [[Tetradecanoylphorbol Acetate results in increased expression of PTGS2 protein] which results in increased chemical synthesis of Dinoprostone] (PMID 22595400)
- 4-((3-bromophenyl)amino)-6,7-dimethoxyquinazoline inhibits the reaction [[lead nitrate results in increased expression of PTGS2 mRNA] which results in increased secretion of Dinoprostone] (PMID 20850495)
- [4-(5-(4-chlorophenyl)-3-(trifluoromethyl)-1H-pyrazol-1-yl)benzenesulfonamide results in decreased activity of PTGS2 protein] inhibits the reaction [4-(N-methyl-N-nitrosamino)-1-(3-pyridyl)-1-butanone results in increased abundance of Dinoprostone] (PMID 18805435)
- [4-(5-(4-chlorophenyl)-3-(trifluoromethyl)-1H-pyrazol-1-yl)benzenesulfonamide results in decreased activity of PTGS2 protein] inhibits the reaction [Nicotine results in increased abundance of Dinoprostone] (PMID 18805435)
- [4-(5-(4-chlorophenyl)-3-(trifluoromethyl)-1H-pyrazol-1-yl)benzenesulfonamide results in decreased activity of PTGS2 protein] which results in decreased abundance of Dinoprostone (PMID 21177414)
- acadesine inhibits the reaction [[Fluorouracil results in increased expression of PTGS2 protein] which results in increased abundance of and results in increased secretion of Dinoprostone] (PMID 15896711)
- [amentoflavone results in decreased expression of PTGS2 protein] which results in decreased chemical synthesis of Dinoprostone (PMID 12144868)
- arzanol inhibits the reaction [PTGS2 protein results in increased chemical synthesis of Dinoprostone] (PMID 20933508)
- [baohuoside I results in decreased expression of PTGS2] which results in decreased abundance of Dinoprostone (PMID 19289254)
- Bee Venoms inhibits the reaction [[Lipopolysaccharides results in increased expression of PTGS2 protein] which results in increased chemical synthesis of Dinoprostone] (PMID 15529353)
- Bee Venoms inhibits the reaction [[Nitroprusside results in increased expression of PTGS2 protein] which results in increased chemical synthesis of Dinoprostone] (PMID 17067557)
- Bucladesine inhibits the reaction [Ketoconazole inhibits the reaction [Dinoprostone results in increased expression of PTGS2 mRNA]] (PMID 12164941)
- Bucladesine inhibits the reaction [Ketoconazole inhibits the reaction [Dinoprostone results in increased expression of PTGS2 protein]] (PMID 12164941)
- [Bupivacaine results in increased expression of PTGS2] which results in increased abundance of Dinoprostone (PMID 18165598)
- [Celecoxib analog results in decreased activity of PTGS2 protein] which results in decreased abundance of Dinoprostone (PMID 18485224)
- Celecoxib inhibits the reaction [PTGS2 protein results in increased chemical synthesis of Dinoprostone] (PMID 16004971)
- [Celecoxib results in decreased activity of PTGS2 protein] which results in decreased abundance of Dinoprostone (PMID 12417326, 18485224, 21177414)
- [cumene hydroperoxide results in increased expression of PTGS2 protein] which results in increased abundance of Dinoprostone (PMID 14972014)
- Dexamethasone inhibits the reaction [[Particulate Matter results in increased expression of PTGS2 protein] which results in increased secretion of Dinoprostone] (PMID 18187276)
- Dexamethasone inhibits the reaction [[Vehicle Emissions results in increased expression of PTGS2 protein] which results in increased secretion of Dinoprostone] (PMID 18187276)
- Dinoprostone inhibits the reaction [N-(2-cyclohexyloxy-4-nitrophenyl)methanesulfonamide inhibits the reaction [Lipopolysaccharides results in increased expression of PTGS2 mRNA]] (PMID 11095985)
- Dinoprostone promotes the reaction [Arachidonic Acid results in increased expression of PTGS2 mRNA] (PMID 15878913)
- Dinoprostone promotes the reaction [Lipopolysaccharides results in increased expression of PTGS2 mRNA] (PMID 11095985)
- [Dronabinol results in increased expression of PTGS2 mRNA] which results in increased chemical synthesis of Dinoprostone (PMID 11527419)
- Etodolac inhibits the reaction [PTGS2 protein results in increased chemical synthesis of Dinoprostone] (PMID 16004971)
- [Etodolac results in decreased activity of PTGS2 protein] which results in decreased abundance of Dinoprostone (PMID 12417326)
- [Fluorouracil results in increased expression of PTGS2 protein] which results in increased abundance of and results in increased secretion of Dinoprostone (PMID 15896711)
- Flurbiprofen inhibits the reaction [Dinoprostone results in increased expression of PTGS2 mRNA] (PMID 9321948)
- Flurbiprofen inhibits the reaction [[Lipopolysaccharides results in increased expression of PTGS2 mRNA] which results in increased chemical synthesis of Dinoprostone] (PMID 11095985)
- [Genistein inhibits the reaction [Fluorouracil results in increased expression of PTGS2 protein]] which results in decreased abundance of Dinoprostone (PMID 15896711)
- Histamine promotes the reaction [[TLR2 results in increased expression of PTGS2] which results in increased chemical synthesis of Dinoprostone] (PMID 20040740)
- [Hydrogen Peroxide results in increased activity of PTGS2 protein] which results in increased chemical synthesis of Dinoprostone (PMID 10491155)
- Ibuprofen inhibits the reaction [PTGS2 protein affects the chemical synthesis of and affects the abundance of Dinoprostone] (PMID 18297109)
- Ketoconazole inhibits the reaction [Dinoprostone results in increased expression of PTGS2 mRNA] (PMID 12164941)
- Ketoconazole inhibits the reaction [Dinoprostone results in increased expression of PTGS2 protein] (PMID 12164941)
- Ketoprofen inhibits the reaction [[Lipopolysaccharides results in increased expression of PTGS2 mRNA] which results in increased chemical synthesis of Dinoprostone] (PMID 11095985)
- [L 745337 results in decreased activity of PTGS2 protein] which results in decreased chemical synthesis of Dinoprostone (PMID 8621535)
- [lead nitrate results in increased expression of PTGS2 mRNA] which results in increased secretion of Dinoprostone (PMID 20850495)
- [lipopolysaccharide, E. coli O26-B6 results in increased expression of PTGS2 protein] which results in increased chemical synthesis of Dinoprostone (PMID 8621535)
- [Lipopolysaccharides results in increased activity of PTGS2 protein] which results in increased chemical synthesis of Dinoprostone (PMID 21269535)
- [Lipopolysaccharides results in increased expression of and results in increased activity of PTGS2 protein] which results in increased abundance of Dinoprostone (PMID 7575673)
- [Lipopolysaccharides results in increased expression of PTGS2 mRNA] which results in increased chemical synthesis of Dinoprostone (PMID 11095985, 14984594, 20844277)
- [Lipopolysaccharides results in increased expression of PTGS2 mRNA] which results in increased secretion of Dinoprostone (PMID 21913898)
- [Lipopolysaccharides results in increased expression of PTGS2 protein] which results in increased chemical synthesis of and results in increased secretion of Dinoprostone (PMID 22771391)
- [Lipopolysaccharides results in increased expression of PTGS2 protein] which results in increased chemical synthesis of Dinoprostone (PMID 15529353, 18507870, 21147091)
- lucidone inhibits the reaction [2,2'-azobis(2-amidinopropane) promotes the reaction [PTGS2 protein results in increased chemical synthesis of Dinoprostone]] (PMID 23712098)
- manoalide inhibits the reaction [[Lipopolysaccharides results in increased expression of and results in increased activity of PTGS2 protein] which results in increased chemical synthesis of Dinoprostone] (PMID 7575673)
- Melitten inhibits the reaction [[Lipopolysaccharides results in increased expression of PTGS2 protein] which results in increased chemical synthesis of Dinoprostone] (PMID 15529353)
- Melitten inhibits the reaction [[Nitroprusside results in increased expression of PTGS2 protein] which results in increased chemical synthesis of Dinoprostone] (PMID 17067557)
- [Melitten results in decreased expression of PTGS2 protein] which results in decreased chemical synthesis of Dinoprostone (PMID 23110475)
- [Meloxicam results in decreased activity of PTGS2 protein] which results in decreased abundance of Dinoprostone (PMID 12417326)
- [methanandamide results in increased expression of PTGS2 mRNA] which results in increased chemical synthesis of Dinoprostone (PMID 11527419)
- N-(2-cyclohexyloxy-4-nitrophenyl)methanesulfonamide inhibits the reaction [[Lipopolysaccharides results in increased expression of PTGS2 mRNA] which results in increased chemical synthesis of Dinoprostone] (PMID 11095985)
- N-(2-cyclohexyloxy-4-nitrophenyl)methanesulfonamide inhibits the reaction [[Tetradecanoylphorbol Acetate results in increased activity of PTGS2 protein] which results in increased chemical synthesis of Dinoprostone] (PMID 9705326)
